3-aminobutan-1-ol + NAD(+) + H2O = 4-hydroxybutan-2-one + NH4(+) + NADH + H(+)
Rhea reaction RHEA:76883

Participants:
- 3-aminobutan-1-ol [3-aminobutan-1-ol(1+)]: CHEBI:195441; formula C4H12NO, charge 1; SMILES CC([NH3+])CCO
- NAD(+) [NAD(1−)]: CHEBI:57540; formula C21H26N7O14P2, charge -1; SMILES NC(=O)c1ccc[n+]([C@@H]2O[C@H](COP(=O)([O-])OP(=O)([O-])OC[C@H]3O[C@@H](n4cnc5c(N)ncnc54)[C@H](O)[C@@H]3O)[C@@H](O)[C@H]2O)c1
- H2O [water]: CHEBI:15377; formula H2O, charge 0; SMILES O
- 4-hydroxybutan-2-one: CHEBI:41268; formula C4H8O2, charge 0; SMILES CC(=O)CCO
- NH4(+) [ammonium]: CHEBI:28938; formula H4N, charge 1; SMILES [NH4+]
- NADH [NADH(2−)]: CHEBI:57945; formula C21H27N7O14P2, charge -2; SMILES NC(=O)C1=CN([C@@H]2O[C@H](COP(=O)([O-])OP(=O)([O-])OC[C@H]3O[C@@H](n4cnc5c(N)ncnc54)[C@H](O)[C@@H]3O)[C@@H](O)[C@H]2O)C=CC1
- H(+) [hydron]: CHEBI:15378; formula H, charge 1; SMILES [H+]
Reaction SMILES (left to right): CC([NH3+])CCO.NC(=O)C1=CC=C[N+]([C@@H]2O[C@H](COP(=O)([O-])OP(=O)([O-])OC[C@H]3O[C@@H](N4C=NC5=C4N=CN=C5N)[C@H](O)[C@@H]3O)[C@@H](O)[C@H]2O)=C1.[H]O[H]>>CC(=O)CCO.[H][N+]([H])([H])[H].NC(=O)C1=CN([C@@H]2O[C@H](COP(=O)([O-])OP(=O)([O-])OC[C@H]3O[C@@H](N4C=NC5=C4N=CN=C5N)[C@H](O)[C@@H]3O)[C@@H](O)[C@H]2O)C=CC1.[H+]
Status: approved, chemically balanced.
Comment: Published in: Itoh, N., Yachi, C. and Kudome, T. Determining a novel NAD+-dependent amine dehydrogenase with a broad substrate range from Streptomyces virginiae IFO 12827: purification and characterization. Journal of Molecular Catalysis B: Enzymatic 10 (2000) 281–290. DOI:10.1016/S1381-1177(00)00111-9

Enzymes curated in Swiss-Prot (1 proteins, 1 organisms):
- Streptomyces virginiae (Streptomyces cinnamonensis): ADK75_29445, Amine dehydrogenase (A0A0L8M630; experimental)
